Curated chemical-gene interactions, Comparative Toxicogenomics Database
Organism: Mus musculus

Effects on cell and tissue processes:
- [sodium arsenite affects arachidonic acid metabolic process] which results in decreased abundance of the compound, in Brain (PMID 25065748)

Compound: 18-hydroxy-5,8,11,14-eicosatetraenoic acid (MeSH C061444)
